Curated chemical-gene interactions, Comparative Toxicogenomics Database (part 10 of 16)
Organism: Mus musculus

- [NFE2L2 protein affects the susceptibility to the compound] which affects the expression of SNHG5 mRNA (PMID 30529165)
- [NFE2L2 protein affects the susceptibility to the compound] which affects the expression of SNHG6 mRNA (PMID 30529165)
- [NFE2L2 protein affects the susceptibility to the compound] which affects the expression of SNN mRNA (PMID 30529165)
- [NFE2L2 protein affects the susceptibility to the compound] which affects the expression of SNRPA1 mRNA (PMID 30529165)
- [NFE2L2 protein affects the susceptibility to the compound] which affects the expression of SOCS3 mRNA (PMID 30529165)
- [NFE2L2 protein affects the susceptibility to the compound] which affects the expression of SOD2 mRNA (PMID 30529165)
- [NFE2L2 protein affects the susceptibility to the compound] which affects the expression of SOGA2 mRNA (PMID 30529165)
- [NFE2L2 protein affects the susceptibility to the compound] which affects the expression of SORD mRNA (PMID 30529165)
- [NFE2L2 protein affects the susceptibility to the compound] which affects the expression of SORL1 mRNA (PMID 30529165)
- [NFE2L2 protein affects the susceptibility to the compound] which affects the expression of SORT1 mRNA (PMID 30529165)
- [NFE2L2 protein affects the susceptibility to the compound] which affects the expression of SOWAHB mRNA (PMID 30529165)
- [NFE2L2 protein affects the susceptibility to the compound] which affects the expression of SOX18 mRNA (PMID 30529165)
- [NFE2L2 protein affects the susceptibility to the compound] which affects the expression of SOX4 mRNA (PMID 30529165)
- [NFE2L2 protein affects the susceptibility to the compound] which affects the expression of SOX9 mRNA (PMID 30529165)
- [NFE2L2 protein affects the susceptibility to the compound] which affects the expression of SPA17 mRNA (PMID 30529165)
- [NFE2L2 protein affects the susceptibility to the compound] which affects the expression of SPECC1L mRNA (PMID 30529165)
- [NFE2L2 protein affects the susceptibility to the compound] which affects the expression of SPHK1 mRNA (PMID 30529165)
- [NFE2L2 protein affects the susceptibility to the compound] which affects the expression of SPIB mRNA (PMID 30529165)
- [NFE2L2 protein affects the susceptibility to the compound] which affects the expression of SPICE1 mRNA (PMID 30529165)
- [NFE2L2 protein affects the susceptibility to the compound] which affects the expression of SPRY4 mRNA (PMID 30529165)
- [NFE2L2 protein affects the susceptibility to the compound] which affects the expression of SPRYD4 mRNA (PMID 30529165)
- [NFE2L2 protein affects the susceptibility to the compound] which affects the expression of SPTA1 mRNA (PMID 30529165)
- [NFE2L2 protein affects the susceptibility to the compound] which affects the expression of SPTSSA mRNA (PMID 30529165)
- [NFE2L2 protein affects the susceptibility to the compound] which affects the expression of SRFBP1 mRNA (PMID 30529165)
- [NFE2L2 protein affects the susceptibility to the compound] which affects the expression of SRF mRNA (PMID 30529165)
- [NFE2L2 protein affects the susceptibility to the compound] which affects the expression of SRL mRNA (PMID 30529165)
- [NFE2L2 protein affects the susceptibility to the compound] which affects the expression of SRM mRNA (PMID 30529165)
- [NFE2L2 protein affects the susceptibility to the compound] which affects the expression of SRPK3 mRNA (PMID 30529165)
- [NFE2L2 protein affects the susceptibility to the compound] which affects the expression of SRPX2 mRNA (PMID 30529165)
- [NFE2L2 protein affects the susceptibility to the compound] which affects the expression of SSPN mRNA (PMID 30529165)
- [NFE2L2 protein affects the susceptibility to the compound] which affects the expression of SSTR2 mRNA (PMID 30529165)
- [NFE2L2 protein affects the susceptibility to the compound] which affects the expression of SSTR4 mRNA (PMID 30529165)
- [NFE2L2 protein affects the susceptibility to the compound] which affects the expression of ST6GALNAC3 mRNA (PMID 30529165)
- [NFE2L2 protein affects the susceptibility to the compound] which affects the expression of ST8SIA4 mRNA (PMID 30529165)
- [NFE2L2 protein affects the susceptibility to the compound] which affects the expression of STARD8 mRNA (PMID 30529165)
- [NFE2L2 protein affects the susceptibility to the compound] which affects the expression of STARD9 mRNA (PMID 30529165)
- [NFE2L2 protein affects the susceptibility to the compound] which affects the expression of STAT3 mRNA (PMID 30529165)
- [NFE2L2 protein affects the susceptibility to the compound] which affects the expression of STBD1 mRNA (PMID 30529165)
- [NFE2L2 protein affects the susceptibility to the compound] which affects the expression of STEAP1 mRNA (PMID 30529165)
- [NFE2L2 protein affects the susceptibility to the compound] which affects the expression of STEAP2 mRNA (PMID 30529165)
- [NFE2L2 protein affects the susceptibility to the compound] which affects the expression of STING1 mRNA (PMID 30529165)
- [NFE2L2 protein affects the susceptibility to the compound] which affects the expression of STK33 mRNA (PMID 30529165)
- [NFE2L2 protein affects the susceptibility to the compound] which affects the expression of STRADB mRNA (PMID 30529165)
- [NFE2L2 protein affects the susceptibility to the compound] which affects the expression of STRAP mRNA (PMID 30529165)
- [NFE2L2 protein affects the susceptibility to the compound] which affects the expression of STXBP6 mRNA (PMID 30529165)
- [NFE2L2 protein affects the susceptibility to the compound] which affects the expression of SULT1A1 mRNA (PMID 30529165)
- [NFE2L2 protein affects the susceptibility to the compound] which affects the expression of SURF2 mRNA (PMID 30529165)
- [NFE2L2 protein affects the susceptibility to the compound] which affects the expression of SURF6 mRNA (PMID 30529165)
- [NFE2L2 protein affects the susceptibility to the compound] which affects the expression of SYBU mRNA (PMID 30529165)
- [NFE2L2 protein affects the susceptibility to the compound] which affects the expression of SYNE1 mRNA (PMID 30529165)
- [NFE2L2 protein affects the susceptibility to the compound] which affects the expression of SYNE2 mRNA (PMID 30529165)
- [NFE2L2 protein affects the susceptibility to the compound] which affects the expression of SYNM mRNA (PMID 30529165)
- [NFE2L2 protein affects the susceptibility to the compound] which affects the expression of SYTL2 mRNA (PMID 30529165)
- [NFE2L2 protein affects the susceptibility to the compound] which affects the expression of TACSTD2 mRNA (PMID 30529165)
- [NFE2L2 protein affects the susceptibility to the compound] which affects the expression of TAF4B mRNA (PMID 30529165)
- [NFE2L2 protein affects the susceptibility to the compound] which affects the expression of TAMM41 mRNA (PMID 30529165)
- [NFE2L2 protein affects the susceptibility to the compound] which affects the expression of TARS1 mRNA (PMID 30529165)
- [NFE2L2 protein affects the susceptibility to the compound] which affects the expression of TASOR mRNA (PMID 30529165)
- [NFE2L2 protein affects the susceptibility to the compound] which affects the expression of TBC1D24 mRNA (PMID 30529165)
- [NFE2L2 protein affects the susceptibility to the compound] which affects the expression of TBC1D2B mRNA (PMID 30529165)
- [NFE2L2 protein affects the susceptibility to the compound] which affects the expression of TBC1D2 mRNA (PMID 30529165)
- [NFE2L2 protein affects the susceptibility to the compound] which affects the expression of TBC1D30 mRNA (PMID 30529165)
- [NFE2L2 protein affects the susceptibility to the compound] which affects the expression of TBC1D4 mRNA (PMID 30529165)
- [NFE2L2 protein affects the susceptibility to the compound] which affects the expression of TBC1D8B mRNA (PMID 30529165)
- [NFE2L2 protein affects the susceptibility to the compound] which affects the expression of TBRG4 mRNA (PMID 30529165)
- [NFE2L2 protein affects the susceptibility to the compound] which affects the expression of TBX20 mRNA (PMID 30529165)
- [NFE2L2 protein affects the susceptibility to the compound] which affects the expression of TBX2 mRNA (PMID 30529165)
- [NFE2L2 protein affects the susceptibility to the compound] which affects the expression of TBXA2R mRNA (PMID 30529165)
- [NFE2L2 protein affects the susceptibility to the compound] which affects the expression of TC2N mRNA (PMID 30529165)
- [NFE2L2 protein affects the susceptibility to the compound] which affects the expression of TCAP mRNA (PMID 30529165)
- [NFE2L2 protein affects the susceptibility to the compound] which affects the expression of TCEA3 mRNA (PMID 30529165)
- [NFE2L2 protein affects the susceptibility to the compound] which affects the expression of TCEAL1 mRNA (PMID 30529165)
- [NFE2L2 protein affects the susceptibility to the compound] which affects the expression of TCF21 mRNA (PMID 30529165)
- [NFE2L2 protein affects the susceptibility to the compound] which affects the expression of TCF23 mRNA (PMID 30529165)
- [NFE2L2 protein affects the susceptibility to the compound] which affects the expression of TCP11L2 mRNA (PMID 30529165)
- [NFE2L2 protein affects the susceptibility to the compound] which affects the expression of TDG mRNA (PMID 30529165)
- [NFE2L2 protein affects the susceptibility to the compound] which affects the expression of TDRKH mRNA (PMID 30529165)
- [NFE2L2 protein affects the susceptibility to the compound] which affects the expression of TEAD4 mRNA (PMID 30529165)
- [NFE2L2 protein affects the susceptibility to the compound] which affects the expression of TECRL mRNA (PMID 30529165)
- [NFE2L2 protein affects the susceptibility to the compound] which affects the expression of TENT5C mRNA (PMID 30529165)
- [NFE2L2 protein affects the susceptibility to the compound] which affects the expression of TET1 mRNA (PMID 30529165)
- [NFE2L2 protein affects the susceptibility to the compound] which affects the expression of TEX11 mRNA (PMID 30529165)
- [NFE2L2 protein affects the susceptibility to the compound] which affects the expression of TFPI2 mRNA (PMID 30529165)
- [NFE2L2 protein affects the susceptibility to the compound] which affects the expression of TGFBI mRNA (PMID 30529165)
- [NFE2L2 protein affects the susceptibility to the compound] which affects the expression of TGIF1 mRNA (PMID 30529165)
- [NFE2L2 protein affects the susceptibility to the compound] which affects the expression of TGM1 mRNA (PMID 30529165)
- [NFE2L2 protein affects the susceptibility to the compound] which affects the expression of TGM2 mRNA (PMID 30529165)
- [NFE2L2 protein affects the susceptibility to the compound] which affects the expression of THBD mRNA (PMID 30529165)
- [NFE2L2 protein affects the susceptibility to the compound] which affects the expression of THBS3 mRNA (PMID 30529165)
- [NFE2L2 protein affects the susceptibility to the compound] which affects the expression of THNSL1 mRNA (PMID 30529165)
- [NFE2L2 protein affects the susceptibility to the compound] which affects the expression of THSD1 mRNA (PMID 30529165)
- [NFE2L2 protein affects the susceptibility to the compound] which affects the expression of THUMPD1 mRNA (PMID 30529165)
- [NFE2L2 protein affects the susceptibility to the compound] which affects the expression of TIMM10 mRNA (PMID 30529165)
- [NFE2L2 protein affects the susceptibility to the compound] which affects the expression of TIMM17A mRNA (PMID 30529165)
- [NFE2L2 protein affects the susceptibility to the compound] which affects the expression of TIMM8A1 mRNA (PMID 30529165)
- [NFE2L2 protein affects the susceptibility to the compound] which affects the expression of TIMP1 mRNA (PMID 30529165)
- [NFE2L2 protein affects the susceptibility to the compound] which affects the expression of TINAGL1 mRNA (PMID 30529165)
- [NFE2L2 protein affects the susceptibility to the compound] which affects the expression of TINAG mRNA (PMID 30529165)
- [NFE2L2 protein affects the susceptibility to the compound] which affects the expression of TLCD5 mRNA (PMID 30529165)
- [NFE2L2 protein affects the susceptibility to the compound] which affects the expression of TLE2 mRNA (PMID 30529165)
- [NFE2L2 protein affects the susceptibility to the compound] which affects the expression of TLR13 mRNA (PMID 30529165)
- [NFE2L2 protein affects the susceptibility to the compound] which affects the expression of TLR4 mRNA (PMID 30529165)
- [NFE2L2 protein affects the susceptibility to the compound] which affects the expression of TLR6 mRNA (PMID 30529165)
- [NFE2L2 protein affects the susceptibility to the compound] which affects the expression of TMA16 mRNA (PMID 30529165)
- [NFE2L2 protein affects the susceptibility to the compound] which affects the expression of TMCC2 mRNA (PMID 30529165)
- [NFE2L2 protein affects the susceptibility to the compound] which affects the expression of TMEFF2 mRNA (PMID 30529165)
- [NFE2L2 protein affects the susceptibility to the compound] which affects the expression of TMEM119 mRNA (PMID 30529165)
- [NFE2L2 protein affects the susceptibility to the compound] which affects the expression of TMEM120A mRNA (PMID 30529165)
- [NFE2L2 protein affects the susceptibility to the compound] which affects the expression of TMEM132C mRNA (PMID 30529165)
- [NFE2L2 protein affects the susceptibility to the compound] which affects the expression of TMEM14A mRNA (PMID 30529165)
- [NFE2L2 protein affects the susceptibility to the compound] which affects the expression of TMEM178 mRNA (PMID 30529165)
- [NFE2L2 protein affects the susceptibility to the compound] which affects the expression of TMEM182 mRNA (PMID 30529165)
- [NFE2L2 protein affects the susceptibility to the compound] which affects the expression of TMEM204 mRNA (PMID 30529165)
- [NFE2L2 protein affects the susceptibility to the compound] which affects the expression of TMEM205 mRNA (PMID 30529165)
- [NFE2L2 protein affects the susceptibility to the compound] which affects the expression of TMEM252 mRNA (PMID 30529165)
- [NFE2L2 protein affects the susceptibility to the compound] which affects the expression of TMEM255A mRNA (PMID 30529165)
- [NFE2L2 protein affects the susceptibility to the compound] which affects the expression of TMEM37 mRNA (PMID 30529165)
- [NFE2L2 protein affects the susceptibility to the compound] which affects the expression of TMEM43 mRNA (PMID 30529165)
- [NFE2L2 protein affects the susceptibility to the compound] which affects the expression of TMEM50B mRNA (PMID 30529165)
- [NFE2L2 protein affects the susceptibility to the compound] which affects the expression of TMEM82 mRNA (PMID 30529165)
- [NFE2L2 protein affects the susceptibility to the compound] which affects the expression of TMOD4 mRNA (PMID 30529165)
- [NFE2L2 protein affects the susceptibility to the compound] which affects the expression of TMPRSS2 mRNA (PMID 30529165)
- [NFE2L2 protein affects the susceptibility to the compound] which affects the expression of TMTC1 mRNA (PMID 30529165)
- [NFE2L2 protein affects the susceptibility to the compound] which affects the expression of TMTC2 mRNA (PMID 30529165)
- [NFE2L2 protein affects the susceptibility to the compound] which affects the expression of TNC mRNA (PMID 30529165)
- [NFE2L2 protein affects the susceptibility to the compound] which affects the expression of TNFAIP2 mRNA (PMID 30529165)
- [NFE2L2 protein affects the susceptibility to the compound] which affects the expression of TNFAIP3 mRNA (PMID 30529165)
- [NFE2L2 protein affects the susceptibility to the compound] which affects the expression of TNFRSF10B mRNA (PMID 30529165)
- [NFE2L2 protein affects the susceptibility to the compound] which affects the expression of TNFRSF12A mRNA (PMID 30529165)
- [NFE2L2 protein affects the susceptibility to the compound] which affects the expression of TNFRSF13C mRNA (PMID 30529165)
- [NFE2L2 protein affects the susceptibility to the compound] which affects the expression of TNFRSF19 mRNA (PMID 30529165)
- [NFE2L2 protein affects the susceptibility to the compound] which affects the expression of TNFSF10 mRNA (PMID 30529165)
- [NFE2L2 protein affects the susceptibility to the compound] which affects the expression of TNFSF9 mRNA (PMID 30529165)
- [NFE2L2 protein affects the susceptibility to the compound] which affects the expression of TNNC1 mRNA (PMID 30529165)
- [NFE2L2 protein affects the susceptibility to the compound] which affects the expression of TNNI3 mRNA (PMID 30529165)
- [NFE2L2 protein affects the susceptibility to the compound] which affects the expression of TNN mRNA (PMID 30529165)
- [NFE2L2 protein affects the susceptibility to the compound] which affects the expression of TNNT1 mRNA (PMID 30529165)
- [NFE2L2 protein affects the susceptibility to the compound] which affects the expression of TNNT2 mRNA (PMID 30529165)
- [NFE2L2 protein affects the susceptibility to the compound] which affects the expression of TNRC6B mRNA (PMID 30529165)
- [NFE2L2 protein affects the susceptibility to the compound] which affects the expression of TNS2 mRNA (PMID 30529165)
- [NFE2L2 protein affects the susceptibility to the compound] which affects the expression of TOMM40 mRNA (PMID 30529165)
- [NFE2L2 protein affects the susceptibility to the compound] which affects the expression of TOMM70A mRNA (PMID 30529165)
- [NFE2L2 protein affects the susceptibility to the compound] which affects the expression of TOP1MT mRNA (PMID 30529165)
- [NFE2L2 protein affects the susceptibility to the compound] which affects the expression of TOR4A mRNA (PMID 30529165)
- [NFE2L2 protein affects the susceptibility to the compound] which affects the expression of TOX3 mRNA (PMID 30529165)
- [NFE2L2 protein affects the susceptibility to the compound] which affects the expression of TPM2 mRNA (PMID 30529165)
- [NFE2L2 protein affects the susceptibility to the compound] which affects the expression of TPPP3 mRNA (PMID 30529165)
- [NFE2L2 protein affects the susceptibility to the compound] which affects the expression of TPPP mRNA (PMID 30529165)
- [NFE2L2 protein affects the susceptibility to the compound] which affects the expression of TRAF1 mRNA (PMID 30529165)
- [NFE2L2 protein affects the susceptibility to the compound] which affects the expression of TRAF4 mRNA (PMID 30529165)
- [NFE2L2 protein affects the susceptibility to the compound] which affects the expression of TRAV9D-3 mRNA (PMID 30529165)
- [NFE2L2 protein affects the susceptibility to the compound] which affects the expression of TRDN mRNA (PMID 30529165)
- [NFE2L2 protein affects the susceptibility to the compound] which affects the expression of TREM1 mRNA (PMID 30529165)
- [NFE2L2 protein affects the susceptibility to the compound] which affects the expression of TRIB1 mRNA (PMID 30529165)
- [NFE2L2 protein affects the susceptibility to the compound] which affects the expression of TRIB3 mRNA (PMID 30529165)
- [NFE2L2 protein affects the susceptibility to the compound] which affects the expression of TRIL mRNA (PMID 30529165)
- [NFE2L2 protein affects the susceptibility to the compound] which affects the expression of TRIM14 mRNA (PMID 30529165)
- [NFE2L2 protein affects the susceptibility to the compound] which affects the expression of TRIM16 mRNA (PMID 30529165)
- [NFE2L2 protein affects the susceptibility to the compound] which affects the expression of TRIP6 mRNA (PMID 30529165)
- [NFE2L2 protein affects the susceptibility to the compound] which affects the expression of TRMT10C mRNA (PMID 30529165)
- [NFE2L2 protein affects the susceptibility to the compound] which affects the expression of TRMT61A mRNA (PMID 30529165)
- [NFE2L2 protein affects the susceptibility to the compound] which affects the expression of TRMT6 mRNA (PMID 30529165)
- [NFE2L2 protein affects the susceptibility to the compound] which affects the expression of TRP53BP2 mRNA (PMID 30529165)
- [NFE2L2 protein affects the susceptibility to the compound] which affects the expression of TRP53INP2 mRNA (PMID 30529165)
- [NFE2L2 protein affects the susceptibility to the compound] which affects the expression of TRUB1 mRNA (PMID 30529165)
- [NFE2L2 protein affects the susceptibility to the compound] which affects the expression of TSHB mRNA (PMID 30529165)
- [NFE2L2 protein affects the susceptibility to the compound] which affects the expression of TSKU mRNA (PMID 30529165)
- [NFE2L2 protein affects the susceptibility to the compound] which affects the expression of TSPAN13 mRNA (PMID 30529165)
- [NFE2L2 protein affects the susceptibility to the compound] which affects the expression of TSPAN17 mRNA (PMID 30529165)
- [NFE2L2 protein affects the susceptibility to the compound] which affects the expression of TSPAN4 mRNA (PMID 30529165)
- [NFE2L2 protein affects the susceptibility to the compound] which affects the expression of TSPYL4 mRNA (PMID 30529165)
- [NFE2L2 protein affects the susceptibility to the compound] which affects the expression of TSR1 mRNA (PMID 30529165)
- [NFE2L2 protein affects the susceptibility to the compound] which affects the expression of TST mRNA (PMID 30529165)
- [NFE2L2 protein affects the susceptibility to the compound] which affects the expression of TTC27 mRNA (PMID 30529165)
- [NFE2L2 protein affects the susceptibility to the compound] which affects the expression of TTC28 mRNA (PMID 30529165)
- [NFE2L2 protein affects the susceptibility to the compound] which affects the expression of TTC39B mRNA (PMID 30529165)
- [NFE2L2 protein affects the susceptibility to the compound] which affects the expression of TTC39C mRNA (PMID 30529165)
- [NFE2L2 protein affects the susceptibility to the compound] which affects the expression of TTC6 mRNA (PMID 30529165)
- [NFE2L2 protein affects the susceptibility to the compound] which affects the expression of TTN mRNA (PMID 30529165)
- [NFE2L2 protein affects the susceptibility to the compound] which affects the expression of TUBA1C mRNA (PMID 30529165)
- [NFE2L2 protein affects the susceptibility to the compound] which affects the expression of TUBB6 mRNA (PMID 30529165)
- [NFE2L2 protein affects the susceptibility to the compound] which affects the expression of TUFT1 mRNA (PMID 30529165)
- [NFE2L2 protein affects the susceptibility to the compound] which affects the expression of TWSG1 mRNA (PMID 30529165)
- [NFE2L2 protein affects the susceptibility to the compound] which affects the expression of TXLNB mRNA (PMID 30529165)
- [NFE2L2 protein affects the susceptibility to the compound] which affects the expression of TXNRD1 mRNA (PMID 30529165)
- [NFE2L2 protein affects the susceptibility to the compound] which affects the expression of UBE2J2 mRNA (PMID 30529165)
- [NFE2L2 protein affects the susceptibility to the compound] which affects the expression of UCK2 mRNA (PMID 30529165)
- [NFE2L2 protein affects the susceptibility to the compound] which affects the expression of ULK2 mRNA (PMID 30529165)
- [NFE2L2 protein affects the susceptibility to the compound] which affects the expression of USHBP1 mRNA (PMID 30529165)
- [NFE2L2 protein affects the susceptibility to the compound] which affects the expression of USP46 mRNA (PMID 30529165)
- [NFE2L2 protein affects the susceptibility to the compound] which affects the expression of UTP14A mRNA (PMID 30529165)
- [NFE2L2 protein affects the susceptibility to the compound] which affects the expression of UTP14B mRNA (PMID 30529165)
- [NFE2L2 protein affects the susceptibility to the compound] which affects the expression of UTP15 mRNA (PMID 30529165)
- [NFE2L2 protein affects the susceptibility to the compound] which affects the expression of UTP18 mRNA (PMID 30529165)
- [NFE2L2 protein affects the susceptibility to the compound] which affects the expression of UTP20 mRNA (PMID 30529165)
- [NFE2L2 protein affects the susceptibility to the compound] which affects the expression of UTP4 mRNA (PMID 30529165)
- [NFE2L2 protein affects the susceptibility to the compound] which affects the expression of VCAN mRNA (PMID 30529165)
- [NFE2L2 protein affects the susceptibility to the compound] which affects the expression of VGLL3 mRNA (PMID 30529165)
- [NFE2L2 protein affects the susceptibility to the compound] which affects the expression of VKORC1 mRNA (PMID 30529165)
- [NFE2L2 protein affects the susceptibility to the compound] which affects the expression of VSNL1 mRNA (PMID 30529165)
- [NFE2L2 protein affects the susceptibility to the compound] which affects the expression of VTN mRNA (PMID 30529165)
- [NFE2L2 protein affects the susceptibility to the compound] which affects the expression of WBP1 mRNA (PMID 30529165)
- [NFE2L2 protein affects the susceptibility to the compound] which affects the expression of WDR12 mRNA (PMID 30529165)
- [NFE2L2 protein affects the susceptibility to the compound] which affects the expression of WDR43 mRNA (PMID 30529165)
- [NFE2L2 protein affects the susceptibility to the compound] which affects the expression of WDR4 mRNA (PMID 30529165)
- [NFE2L2 protein affects the susceptibility to the compound] which affects the expression of WDR55 mRNA (PMID 30529165)
- [NFE2L2 protein affects the susceptibility to the compound] which affects the expression of WDR5 mRNA (PMID 30529165)
- [NFE2L2 protein affects the susceptibility to the compound] which affects the expression of WDR6 mRNA (PMID 30529165)
- [NFE2L2 protein affects the susceptibility to the compound] which affects the expression of WDR74 mRNA (PMID 30529165)
- [NFE2L2 protein affects the susceptibility to the compound] which affects the expression of WDR75 mRNA (PMID 30529165)
- [NFE2L2 protein affects the susceptibility to the compound] which affects the expression of WFDC6A mRNA (PMID 30529165)
- [NFE2L2 protein affects the susceptibility to the compound] which affects the expression of WNT2 mRNA (PMID 30529165)
- [NFE2L2 protein affects the susceptibility to the compound] which affects the expression of YARS2 mRNA (PMID 30529165)
- [NFE2L2 protein affects the susceptibility to the compound] which affects the expression of YPEL2 mRNA (PMID 30529165)
- [NFE2L2 protein affects the susceptibility to the compound] which affects the expression of YPEL3 mRNA (PMID 30529165)
- [NFE2L2 protein affects the susceptibility to the compound] which affects the expression of YRDC mRNA (PMID 30529165)
- [NFE2L2 protein affects the susceptibility to the compound] which affects the expression of ZBTB26 mRNA (PMID 30529165)
- [NFE2L2 protein affects the susceptibility to the compound] which affects the expression of ZC3H12A mRNA (PMID 30529165)
- [NFE2L2 protein affects the susceptibility to the compound] which affects the expression of ZC3H12C mRNA (PMID 30529165)
- [NFE2L2 protein affects the susceptibility to the compound] which affects the expression of ZC3HAV1L mRNA (PMID 30529165)
- [NFE2L2 protein affects the susceptibility to the compound] which affects the expression of ZFP202 mRNA (PMID 30529165)
- [NFE2L2 protein affects the susceptibility to the compound] which affects the expression of ZFP266 mRNA (PMID 30529165)
- [NFE2L2 protein affects the susceptibility to the compound] which affects the expression of ZFP329 mRNA (PMID 30529165)
- [NFE2L2 protein affects the susceptibility to the compound] which affects the expression of ZFP37 mRNA (PMID 30529165)
- [NFE2L2 protein affects the susceptibility to the compound] which affects the expression of ZFP455 mRNA (PMID 30529165)
- [NFE2L2 protein affects the susceptibility to the compound] which affects the expression of ZFP467 mRNA (PMID 30529165)
- [NFE2L2 protein affects the susceptibility to the compound] which affects the expression of ZFP563 mRNA (PMID 30529165)
- [NFE2L2 protein affects the susceptibility to the compound] which affects the expression of ZFP593 mRNA (PMID 30529165)
- [NFE2L2 protein affects the susceptibility to the compound] which affects the expression of ZFP612 mRNA (PMID 30529165)
- [NFE2L2 protein affects the susceptibility to the compound] which affects the expression of ZFP704 mRNA (PMID 30529165)
- [NFE2L2 protein affects the susceptibility to the compound] which affects the expression of ZFP760 mRNA (PMID 30529165)
- [NFE2L2 protein affects the susceptibility to the compound] which affects the expression of ZFP866 mRNA (PMID 30529165)
- [NFE2L2 protein affects the susceptibility to the compound] which affects the expression of ZFP874B mRNA (PMID 30529165)
- [NFE2L2 protein affects the susceptibility to the compound] which affects the expression of ZFP948 mRNA (PMID 30529165)
- [NFE2L2 protein affects the susceptibility to the compound] which affects the expression of ZMAT1 mRNA (PMID 30529165)
- [NFE2L2 protein affects the susceptibility to the compound] which affects the expression of ZMAT3 mRNA (PMID 30529165)
- [NFE2L2 protein affects the susceptibility to the compound] which affects the expression of ZMYND8 mRNA (PMID 30529165)
- [NFE2L2 protein affects the susceptibility to the compound] which affects the expression of ZNHIT6 mRNA (PMID 30529165)
- [NFE2L2 protein affects the susceptibility to the compound] which affects the expression of ZRSR2 mRNA (PMID 30529165)
- [NFE2L2 protein affects the susceptibility to the compound] which affects the expression of ZRSR2-PS1 mRNA (PMID 30529165)
- [NFE2L2 protein affects the susceptibility to the compound] which affects the expression of ZSCAN26 mRNA (PMID 30529165)
- [NFE2L2 protein affects the susceptibility to the compound] which affects the expression of ZSWIM7 mRNA (PMID 30529165)
- [NFE2L2 protein affects the susceptibility to the compound] which affects the expression of ZWINT mRNA (PMID 30529165)
- [NFE2L2 protein affects the susceptibility to sulforaphane] affects the reaction [the compound deficiency results in increased expression of SERPINE1 protein] (PMID 30096613)
- [NFE2L2 protein affects the susceptibility to sulforaphane] affects the reaction [the compound deficiency results in increased expression of VCAM1 protein] (PMID 30096613)

Compound: Oxygen (MeSH D010100)
